Reelin signaling pathway
Source: NCI Pathway Interaction Database, through Pathway Commons. Organism: Homo sapiens.
Genes (27): AKT1, ARHGEF2, CDK5, CDK5R1, CRKL, DAB1, FYN, GRIN2A, GRIN2B, GSK3B, ITGA3, ITGB1, LRP8, LRPAP1, MAP1B, MAP2K7, MAP3K11, MAPK8, MAPT, NCK2, PAFAH1B1, PIK3CA, PIK3R1, RAP1A, RAPGEF1, RELN, VLDLR
Small molecules (1): PP2
Pathway Commons derived these pairs by rule from the database's reactions. Any PMIDs belong to those reactions, and may not test the pair.

Network:
- PP2 affects DAB1, PIK3CA, PIK3R1, RELN, VLDLR [PMID 12882964].
- AKT1 changes the state of GSK3B [PMID 7980435, 8524413, 8985174, 9478990, 9582355, 9712142 and 361 more].
- CRKL changes the state of RAP1A [PMID 9560161, 10657627, 10753869, 11124936, 11278445, 11466412 and 9 more].
- DAB1 changes the state of MAP1B [PMID 15590913]; RAP1A [PMID 11124936].
- GSK3B changes the state of MAPT [PMID 7706316, 8318230, 8506352, 8858002, 8930358, 8999860 and 281 more].
- LRP8 changes the state of CRKL, RAPGEF1 [PMID 15062102]; ITGA3, ITGB1 [PMID 15091337]; MAP1B [PMID 15590913]; NCK2 [PMID 14517291].
- LRPAP1 changes the state of LRP8, RELN, VLDLR [PMID 14724251].
- PIK3CA changes the state of AKT1 [PMID 1374684, 1381348, 1652056, 2466336, 2833705, 7543144 and 701 more].
- PIK3R1 changes the state of AKT1 [PMID 1372019, 1374684, 1381348, 1652056, 2466336, 2833705 and 1447 more].
- RAPGEF1 changes the state of RAP1A [PMID 9560161, 10657627, 10753869, 10976102, 11114738, 11124936 and 21 more].
- Each of RELN, VLDLR changes the state of CRKL, RAPGEF1 [PMID 15062102]; ITGA3, ITGB1 [PMID 15091337]; MAP1B [PMID 15590913]; NCK2 [PMID 14517291]; PAFAH1B1 [PMID 14578885].
- AKT1 controls phosphorylation of GSK3B [PMID 7980435, 8524413, 8985174, 9478990, 9582355, 9712142 and 357 more].
- DAB1 controls phosphorylation of AKT1 [PMID 10383446, 11027222, 11312610, 11546794, 12376533, 15608670].
- LRP8 controls phosphorylation of DAB1 [PMID 14517291, 15062102, 15091337].
- PIK3CA controls phosphorylation of AKT1 [PMID 8524413, 8617294, 8978681, 9065430, 9108028, 9109420 and 540 more].
- PIK3R1 controls phosphorylation of AKT1 [PMID 8524413, 8617294, 8978681, 9065430, 9108028, 9109420 and 1285 more].
- Each of RELN, VLDLR controls phosphorylation of AKT1 [PMID 10383446, 11027222, 11312610, 11546794, 12376533, 15608670]; DAB1 [PMID 14517291, 14578885, 15062102, 15091337].
- Found in complexes with one another: ARHGEF2, DAB1, FYN, LRP8, MAP2K7, MAP3K11, MAPK8, RELN.
- Found in complexes with one another: DAB1, PIK3CA, PIK3R1, RELN, VLDLR [PMID 10372961, 10508235, 11114738, 13678960, 14681455, 15689573 and 7 more].
- Found in complexes with one another: DAB1, FYN, GRIN2A, LRP8, RELN [PMID 9892651].
- Found in complexes with one another: DAB1, FYN, GRIN2B, LRP8, RELN.
- Found in complexes with one another: CRKL, DAB1, RAPGEF1 [PMID 9546424, 11114738, 11804588].
- Found in complexes with one another: DAB1, ITGA3, ITGB1 [PMID 3546305, 9360995, 10811835, 11358957, 12297042, 14681455 and 2 more].
- Found in complexes with one another: DAB1, NCK2.
- Found in complexes with one another: DAB1, PAFAH1B1.
- Found in complexes with one another: FYN, VLDLR.
- Found in complexes with one another: LRP8, LRPAP1.
- Found in complexes with one another: CDK5, CDK5R1 [PMID 14681455, 18507738].